A KEGG ortholog group

[Pathways]
- Antigen processing and presentation (map04612)
- Natural killer cell mediated cytotoxicity (map04650)
- Graft-versus-host disease (map05332)

[Functional classification]
- KEGG Orthology (KO) > Brite Hierarchies > Protein families: signaling and cellular processes > CD molecules
- KEGG Orthology (KO) > Brite Hierarchies > Protein families: signaling and cellular processes > Lectins
- CD molecules > Proteins
- Lectins > C-Type lectins > Gropu 5: NK-cell receptors

This ortholog is killer cell lectin-like receptor subfamily C1.
KEGG ortholog K06541
Symbol: KLRC1, NKG2A

[Genes in model organisms]
- Homo sapiens (human): KLRC1
- Mus musculus (house mouse): Klrc1
- Rattus norvegicus (rat): Klrc1

[References]
- Houchins JP et al. DNA sequence analysis of NKG2, a family of related cDNA clones encoding type II integral membrane proteins on human natural killer cells. J Exp Med 173:1017-20 (1991) PMID:2007850
- Braud VM et al. HLA-E binds to natural killer cell receptors CD94/NKG2A, B and C. Nature 391:795-9 (1998) PMID:9486650
